S1PR2, sphingosine-1-phosphate receptor 2 (Homo sapiens)
========================================================

Lipid-related gene in the LIPID MAPS Proteome Database (LMP001055). Gene ID 9294. UniProt O95136.

Synonyms: AGR16; EDG-5; EDG5; Gpcr13; H218; LPB2; S1P2
Map Location: 19p13.2
Summary: This gene encodes a member of the G protein-coupled receptors, as well as the EDG family of proteins. This protein participates in sphingosine 1-phosphate-induced cell proliferation, survival, and transcriptional activation [provided by RefSeq, Jul 2008]
Function: Receptor for the lysosphingolipid sphingosine 1- phosphate (S1P). S1P is a bioactive lysophospholipid that elicits diverse physiological effect on most types of cells and tissues. When expressed in rat HTC4 hepatoma cells, is capable of mediating S1P-induced cell proliferation and suppression of apoptosis.
Similarity: Belongs to the G-protein coupled receptor 1 family.
Subcellular Location: Cell membrane; Multi-pass membrane protein.
Reactome pathways: G alpha (i) signalling events; Lysosphingolipid and LPA receptors
GO function: G-protein coupled receptor activity (TAS); G-protein coupled receptor binding (IPI); integrin binding (IPI); lipid binding (TAS); sphingosine-1-phosphate receptor activity (IEA)
GO process: activation of MAPK activity (TAS); G-protein coupled receptor signaling pathway (TAS); negative regulation of excitatory postsynaptic membrane potential (IEA); positive regulation of cell proliferation (TAS); positive regulation of establishment of endothelial barrier (IMP)
GO component: integral component of membrane (IEA); plasma membrane (IDA)
Domains: EDG-5 sphingosine 1-phosphate receptor; G protein-coupled receptor, rhodopsin-like; GPCR, rhodopsin-like, 7TM; Sphingosine 1-phosphate receptor